(3S)-malyl-CoA thioesterase
KEGG ortholog K14451
Symbol: mcl2
EC: 3.1.2.30

## Reactions catalysed
L-Malyl-CoA + H2O <=> (S)-Malate + CoA (R10612)

## Pathways
Glyoxylate and dicarboxylate metabolism (map00630)
Metabolic pathways (map01100)
Microbial metabolism in diverse environments (map01120)
Carbon metabolism (map01200)

## Modules
Ethylmalonyl pathway (M00373)

## Functional classification
Enzymes > 3. Hydrolases > 3.1  Acting on ester bonds > 3.1.2  Thioester hydrolases > 3.1.2.30  (3S)-malyl-CoA thioesterase

## Cross-references
COG: COG2301

## References
Alber BE. Biotechnological potential of the ethylmalonyl-CoA pathway. Appl Microbiol Biotechnol 89:17-25 (2011) doi:10.1007/s00253-010-2873-z
Erb TJ et al. The apparent malate synthase activity of Rhodobacter sphaeroides is due to two paralogous enzymes, (3S)-Malyl-coenzyme A (CoA)/{beta}-methylmalyl-CoA lyase and (3S)- Malyl-CoA thioesterase. J Bacteriol 192:1249-58 (2010) doi:10.1128/JB.01267-09
